Transport, extracellular in Homo sapiens (part 6 of 11)
Subsystem of Recon 2, a genome-scale metabolic model of Homo sapiens, version 2.04. It holds 1550 reactions and 255 genes.

- L-phenylalanine [extracellular space] ⇌ L-phenylalanine [cytosol]. L-phenylalanine transport via diffusion (extracellular to cytosol), encoded by (SLC16A10) or (SLC43A2) or (SLC43A1). PMID 11827462, 14624363, 15659399.
- L-tryptophan [extracellular space] + L-phenylalanine [cytosol] ⇌ L-phenylalanine [extracellular space] + L-tryptophan [cytosol]. Amino Acid-Polyamine-Organocation (APC) TCDB:2.A.3.8.1, encoded by SLC7A5. PMID 14770309, 14770310.
- L-phenylalanine [extracellular space] + L-tyrosine [cytosol] ⇌ L-tyrosine [extracellular space] + L-phenylalanine [cytosol]. Amino Acid-Polyamine-Organocation (APC) TCDB:2.A.3.8.1, encoded by SLC7A5. PMID 14770309, 14770310.
- L-phenylalanine [extracellular space] + L-proline [cytosol] ⇌ L-proline [extracellular space] + L-phenylalanine [cytosol]. Amino Acid-Polyamine-Organocation (APC) TCDB:2.A.3.8.1, encoded by SLC7A5. PMID 14770309, 14770310.
- L-phenylalanine [extracellular space] + L-valine [cytosol] ⇌ L-valine [extracellular space] + L-phenylalanine [cytosol]. Amino Acid-Polyamine-Organocation (APC) TCDB:2.A.3.8.1, encoded by SLC7A5. PMID 14770309, 14770310.
- L-threonine [cytosol] + L-phenylalanine [extracellular space] ⇌ L-threonine [extracellular space] + L-phenylalanine [cytosol]. Amino Acid-Polyamine-Organocation (APC) TCDB:2.A.3.8.1, encoded by SLC7A5. PMID 14770309, 14770310.
- Sodium [extracellular space] + L-serine [extracellular space] + L-phenylalanine [cytosol] → Sodium [cytosol] + L-serine [cytosol] + L-phenylalanine [extracellular space]. Y+LAT2 Utilized transport, encoded by SLC7A6. PMID 14770309, 14770310.
- Sodium [extracellular space] + L-serine [cytosol] + L-phenylalanine [extracellular space] → Sodium [cytosol] + L-serine [extracellular space] + L-phenylalanine [cytosol]. Y+LAT2 Utilized transport, encoded by SLC7A6. PMID 14770309, 14770310.
- Sodium [extracellular space] + L-tryptophan [extracellular space] + L-phenylalanine [cytosol] → Sodium [cytosol] + L-phenylalanine [extracellular space] + L-tryptophan [cytosol]. Y+LAT2 Utilized transport, encoded by SLC7A6. PMID 14770309, 14770310.
- Sodium [extracellular space] + L-phenylalanine [extracellular space] + L-tryptophan [cytosol] → Sodium [cytosol] + L-tryptophan [extracellular space] + L-phenylalanine [cytosol]. Y+LAT2 Utilized transport, encoded by SLC7A6. PMID 14770309, 14770310.
- Sodium [extracellular space] + L-tyrosine [extracellular space] + L-phenylalanine [cytosol] → Sodium [cytosol] + L-phenylalanine [extracellular space] + L-tyrosine [cytosol]. Y+LAT2 Utilized transport, encoded by SLC7A6. PMID 14770309, 14770310.
- Sodium [extracellular space] + L-phenylalanine [extracellular space] + L-tyrosine [cytosol] → Sodium [cytosol] + L-tyrosine [extracellular space] + L-phenylalanine [cytosol]. Y+LAT2 Utilized transport, encoded by SLC7A6. PMID 14770309, 14770310.
- Sodium [extracellular space] + L-proline [extracellular space] + L-phenylalanine [cytosol] → Sodium [cytosol] + L-phenylalanine [extracellular space] + L-proline [cytosol]. Y+LAT2 Utilized transport, encoded by SLC7A6. PMID 14770309, 14770310.
- Sodium [extracellular space] + L-phenylalanine [extracellular space] + L-proline [cytosol] → Sodium [cytosol] + L-proline [extracellular space] + L-phenylalanine [cytosol]. Y+LAT2 Utilized transport, encoded by SLC7A6. PMID 14770309, 14770310.
- Sodium [extracellular space] + L-valine [extracellular space] + L-phenylalanine [cytosol] → Sodium [cytosol] + L-phenylalanine [extracellular space] + L-valine [cytosol]. Y+LAT2 Utilized transport, encoded by SLC7A6. PMID 14770309, 14770310.
- Sodium [extracellular space] + L-phenylalanine [extracellular space] + L-valine [cytosol] → Sodium [cytosol] + L-valine [extracellular space] + L-phenylalanine [cytosol]. Y+LAT2 Utilized transport, encoded by SLC7A6. PMID 14770309, 14770310.
- Sodium [extracellular space] + L-threonine [extracellular space] + L-phenylalanine [cytosol] → Sodium [cytosol] + L-threonine [cytosol] + L-phenylalanine [extracellular space]. Y+LAT2 Utilized transport, encoded by SLC7A6. PMID 14770309, 14770310.
- Sodium [extracellular space] + L-threonine [cytosol] + L-phenylalanine [extracellular space] → Sodium [cytosol] + L-threonine [extracellular space] + L-phenylalanine [cytosol]. Y+LAT2 Utilized transport, encoded by SLC7A6. PMID 14770309, 14770310.
- L-asparagine [extracellular space] + L-phenylalanine [cytosol] → L-asparagine [cytosol] + L-phenylalanine [extracellular space]. transport of L-Asparagine into the cell and efflux of L-Phenylalanine out of the cell by LAT2 on the basolateral surfaces of kidney and intestine., encoded by SLC7A8 and SLC3A2. PMID 10574970, 18195088. higer affinity for small neutral amino acids that LAT1, functions as exchanger (antiport system), at the basolateral surface of memebranes in transporting epithelia. Localized in the proximal tubule of kidney, small intestine. Lesser expression in ivary, placenta and brain. Heterodimerization with CD-98 for traficking of the complex to the mebrane. (Pflugers Arch-Eur J Physiol (2000) 440:503-512 DOI 10.1007/s00420000274).
- 2 Sodium [extracellular space] + Chloride [extracellular space] + L-phenylalanine [extracellular space] → 2 Sodium [cytosol] + Chloride [cytosol] + L-phenylalanine [cytosol]. transport of L-Phenylalanine into the intestinal cells by ATB0 transporter, encoded by SLC6A14. PMID 18195088. ATB0 is both sodium and chloride coupled, with reaction stoichiometry 2Na+:1cl:1amino acid. The transporter is localted in the intestine, has a broad substrate specificity (both neutral and cationic amino acids), but is not involved in the transport of aspartate, glutamate and proline (PMID:18195088).
- L-cysteine [extracellular space] + L-phenylalanine [cytosol] → L-cysteine [cytosol] + L-phenylalanine [extracellular space]. transport of L-Cysteine into the cell and efflux of L-Phenylalanine out of the cell by LAT2 on the basolateral surfaces of kidney and intestine., encoded by SLC7A8 and SLC3A2. PMID 10574970, 18195088. higer affinity for small neutral amino acids that LAT1, functions as exchanger (antiport system), at the basolateral surface of memebranes in transporting epithelia. Localized in the proximal tubule of kidney, small intestine. Lesser expression in ivary, placenta and brain. Heterodimerization with CD-98 for traficking of the complex to the mebrane. (Pflugers Arch-Eur J Physiol (2000) 440:503-512 DOI 10.1007/s00420000274).
- H+ [extracellular space] + L-argininium(1+) [cytosol] + L-phenylalanine [extracellular space] → H+ [cytosol] + L-argininium(1+) [extracellular space] + L-phenylalanine [cytosol]. transport of Phenylalanine by y+LAT1 or y+LAT2 with co-transporter of h in small intestine and kidney, encoded by (SLC7A7 or SLC7A6) and (SLC3A2). PMID 11546643, 18195088. y+LAT1 and y+LAT2 transporters requires CD98 for sequesterization to the plasma membrane. Acts as an amino acid exchanger, with influx of neutral aminoa acids and efflux of cationic amino acid, requires Na+ for optimal activity. Can also operate with H+ in absence of Na+ (PMID: 11546643).
- L-isoleucine [extracellular space] + L-phenylalanine [cytosol] → L-phenylalanine [extracellular space] + L-isoleucine [cytosol]. transport of L-Isoleucine into the cell and efflux of L-Phenylalanine out of the cell by LAT2 on the basolateral surfaces of kidney and intestine., encoded by SLC7A8 and SLC3A2. PMID 10574970, 18195088. higer affinity for small neutral amino acids that LAT1, functions as exchanger (antiport system), at the basolateral surface of memebranes in transporting epithelia. Localized in the proximal tubule of kidney, small intestine. Lesser expression in ivary, placenta and brain. Heterodimerization with CD-98 for traficking of the complex to the mebrane. (Pflugers Arch-Eur J Physiol (2000) 440:503-512 DOI 10.1007/s00420000274).
- L-threonine [extracellular space] + L-phenylalanine [cytosol] → L-threonine [cytosol] + L-phenylalanine [extracellular space]. transport of L-Threonine into the cell and efflux of L-Phenylalanine out of the cell by LAT2 on the basolateral surfaces of kidney and intestine., encoded by SLC7A8 and SLC3A2. PMID 10574970, 18195088. higer affinity for small neutral amino acids that LAT1, functions as exchanger (antiport system), at the basolateral surface of memebranes in transporting epithelia. Localized in the proximal tubule of kidney, small intestine. Lesser expression in ivary, placenta and brain. Heterodimerization with CD-98 for traficking of the complex to the mebrane. (Pflugers Arch-Eur J Physiol (2000) 440:503-512 DOI 10.1007/s00420000274).
- L-serine [extracellular space] + L-threonine [cytosol] ⇌ L-serine [cytosol] + L-threonine [extracellular space]. Amino Acid-Polyamine-Organocation (APC) TCDB:2.A.3.8.1, encoded by SLC7A5. PMID 14770309, 14770310.
- L-serine [extracellular space] + L-tyrosine [cytosol] ⇌ L-serine [cytosol] + L-tyrosine [extracellular space]. Amino Acid-Polyamine-Organocation (APC) TCDB:2.A.3.8.1, encoded by SLC7A5. PMID 14770309, 14770310.
- L-serine [extracellular space] + L-valine [cytosol] ⇌ L-serine [cytosol] + L-valine [extracellular space]. Amino Acid-Polyamine-Organocation (APC) TCDB:2.A.3.8.1, encoded by SLC7A5. PMID 14770309, 14770310.
- Sodium [extracellular space] + L-serine [cytosol] + L-tryptophan [extracellular space] → Sodium [cytosol] + L-serine [extracellular space] + L-tryptophan [cytosol]. Y+LAT2 Utilized transport, encoded by SLC7A6. PMID 14770309, 14770310.
- Sodium [extracellular space] + L-serine [extracellular space] + L-tryptophan [cytosol] → Sodium [cytosol] + L-serine [cytosol] + L-tryptophan [extracellular space]. Y+LAT2 Utilized transport, encoded by SLC7A6. PMID 14770309, 14770310.
- Sodium [extracellular space] + L-serine [cytosol] + L-tyrosine [extracellular space] → Sodium [cytosol] + L-serine [extracellular space] + L-tyrosine [cytosol]. Y+LAT2 Utilized transport, encoded by SLC7A6. PMID 14770309, 14770310.
- Sodium [extracellular space] + L-serine [extracellular space] + L-tyrosine [cytosol] → Sodium [cytosol] + L-serine [cytosol] + L-tyrosine [extracellular space]. Y+LAT2 Utilized transport, encoded by SLC7A6. PMID 14770309, 14770310.
- Sodium [extracellular space] + L-serine [cytosol] + L-proline [extracellular space] → Sodium [cytosol] + L-serine [extracellular space] + L-proline [cytosol]. Y+LAT2 Utilized transport, encoded by SLC7A6. PMID 14770309, 14770310.
- L-tryptophan [extracellular space] + L-proline [cytosol] ⇌ L-proline [extracellular space] + L-tryptophan [cytosol]. Amino Acid-Polyamine-Organocation (APC) TCDB:2.A.3.8.1, encoded by SLC7A5. PMID 14770309, 14770310.
- L-tyrosine [extracellular space] + L-proline [cytosol] ⇌ L-proline [extracellular space] + L-tyrosine [cytosol]. Amino Acid-Polyamine-Organocation (APC) TCDB:2.A.3.8.1, encoded by SLC7A5. PMID 14770309, 14770310.
- L-proline [extracellular space] + L-valine [cytosol] ⇌ L-valine [extracellular space] + L-proline [cytosol]. Amino Acid-Polyamine-Organocation (APC) TCDB:2.A.3.8.1, encoded by SLC7A5. PMID 14770309, 14770310.
- L-threonine [cytosol] + L-proline [extracellular space] ⇌ L-threonine [extracellular space] + L-proline [cytosol]. Amino Acid-Polyamine-Organocation (APC) TCDB:2.A.3.8.1, encoded by SLC7A5. PMID 14770309, 14770310.
- Sodium [extracellular space] + L-serine [extracellular space] + L-proline [cytosol] → Sodium [cytosol] + L-serine [cytosol] + L-proline [extracellular space]. Y+LAT2 Utilized transport, encoded by SLC7A6. PMID 14770309, 14770310.
- Sodium [extracellular space] + L-proline [extracellular space] + L-tryptophan [cytosol] → Sodium [cytosol] + L-tryptophan [extracellular space] + L-proline [cytosol]. Y+LAT2 Utilized transport, encoded by SLC7A6. PMID 14770309, 14770310.
- Sodium [extracellular space] + L-tryptophan [extracellular space] + L-proline [cytosol] → Sodium [cytosol] + L-proline [extracellular space] + L-tryptophan [cytosol]. Y+LAT2 Utilized transport, encoded by SLC7A6. PMID 14770309, 14770310.
- Sodium [extracellular space] + L-proline [extracellular space] + L-tyrosine [cytosol] → Sodium [cytosol] + L-tyrosine [extracellular space] + L-proline [cytosol]. Y+LAT2 Utilized transport, encoded by SLC7A6. PMID 14770309, 14770310.
- Sodium [extracellular space] + L-tyrosine [extracellular space] + L-proline [cytosol] → Sodium [cytosol] + L-proline [extracellular space] + L-tyrosine [cytosol]. Y+LAT2 Utilized transport, encoded by SLC7A6. PMID 14770309, 14770310.
- Sodium [extracellular space] + L-proline [extracellular space] + L-valine [cytosol] → Sodium [cytosol] + L-valine [extracellular space] + L-proline [cytosol]. Y+LAT2 Utilized transport, encoded by SLC7A6. PMID 14770309, 14770310.
- Sodium [extracellular space] + L-valine [extracellular space] + L-proline [cytosol] → Sodium [cytosol] + L-proline [extracellular space] + L-valine [cytosol]. Y+LAT2 Utilized transport, encoded by SLC7A6. PMID 14770309, 14770310.
- Sodium [extracellular space] + L-threonine [cytosol] + L-proline [extracellular space] → Sodium [cytosol] + L-threonine [extracellular space] + L-proline [cytosol]. Y+LAT2 Utilized transport, encoded by SLC7A6. PMID 14770309, 14770310.
- Sodium [extracellular space] + L-threonine [extracellular space] + L-proline [cytosol] → Sodium [cytosol] + L-threonine [cytosol] + L-proline [extracellular space]. Y+LAT2 Utilized transport, encoded by SLC7A6. PMID 14770309, 14770310.
- 2 Sodium [extracellular space] + L-proline [extracellular space] ⇌ 2 Sodium [cytosol] + L-proline [cytosol]. Proline transport (sodium symport) (2:1), encoded by SLC6A7. PMID 12719981.
- Sodium [extracellular space] + L-aspartate(1-) [extracellular space] + L-proline [cytosol] → Sodium [cytosol] + L-aspartate(1-) [cytosol] + L-proline [extracellular space]. aspartate intake by system ASCT-1 transporter, encoded by SLC1A4. PMID 14502423, 11824937. ASCT-1 transport system operates at the basolateral surface, acts as an amino acid exchanger. Preferred substrates are small neutral amino acids, however shown to have transport proline and hydroxy-proline. At acidic ph also transports aspartate and glutamate. the ASCT-1 operates in a similar mechanism as ASCT-2.
- L-aspartate(1-) [cytosol] → L-aspartate(1-) [extracellular space]. diffusion of aspartate into blood, no gene assigned.
- H+ [extracellular space] + 3 Sodium [extracellular space] + potassium [cytosol] + L-aspartate(1-) [extracellular space] → H+ [cytosol] + 3 Sodium [cytosol] + L-aspartate(1-) [cytosol] + potassium [extracellular space]. L-aspartate transport via Na, H symport and K antiport, encoded by (SLC1A6) or (SLC1A1) or (SLC1A3) or (SLC1A2) or (SLC1A7). PMID 14530974. SAB  see Kanai and Hediger 2003
- H2O [cytosol] + ATP [cytosol] + potassium [extracellular space] → ADP [cytosol] + phosphate [cytosol] + H+ [extracellular space] + potassium [cytosol]. H+/K+ gastric/non-gastric P-ATPase and ABC ATPase (EC 3.6.3.10), encoded by ATP4A and ATP4B. PMID 2160952, 7900835. TV, RS (5/16/2005) This reaction are catalyzed by two classes of ATPase pumps (P-and ABC types)
- H+ [extracellular space] + 3 Sodium [extracellular space] + D-aspartate(1-) [extracellular space] + potassium [cytosol] → H+ [cytosol] + 3 Sodium [cytosol] + D-aspartate(1-) [cytosol] + potassium [extracellular space]. D-aspartate transport via Na, H symport and K antiport, encoded by (SLC1A6) or (SLC1A1) or (SLC1A3) or (SLC1A2) or (SLC1A7). PMID 14530974. SAB  see Kanai and Hediger 2003
- D-aspartate(1-) [cytosol] ⇌ D-aspartate(1-) [extracellular space]. D-aspartate transport, extracellular, no gene assigned. D-aspartate may exit by diffusion or require specific transporters.
- H2O [cytosol] + ATP [cytosol] + Sodium [cytosol] + potassium [extracellular space] → ADP [cytosol] + H+ [cytosol] + phosphate [cytosol] + Sodium [extracellular space] + potassium [cytosol]. Na+/K+ exchanging ATPase (EC 3.6.3.9), encoded by (ATP1B1 and ATP1A3) or (ATP1A2 and ATP1B4) or (ATP1B3 and ATP1A1) or (ATP1B1 and ATP1A4) or (ATP1B2 and ATP1A3) or (ATP1B2 and ATP1A1) or (ATP1B2 and ATP1A2) or (ATP1B1 and ATP1A1) or (ATP1B4 and ATP1A1) or (ATP1A4 and ATP1B4) or (ATP1B1 and ATP1A2). PMID 10456317, 8833915, 9159180. AMF TDV (8/25/2005, stoichiometry changed)
- H+ [extracellular space] + 3 Sodium [extracellular space] + potassium [cytosol] + L-glutamate(1-) [extracellular space] → H+ [cytosol] + 3 Sodium [cytosol] + L-glutamate(1-) [cytosol] + potassium [extracellular space]. Glutamate transport via Na, H symport and K antiport, encoded by (SLC1A6) or (SLC1A1) or (SLC1A3) or (SLC1A2) or (SLC1A7). PMID 14530974. SAB  see Kanai and Hediger 2003
- L-glutamate(1-) [cytosol] + L-cystine [extracellular space] → L-cystine [cytosol] + L-glutamate(1-) [extracellular space]. L-cystine/L-glutamate exchanger, encoded by SLC7A11 and SLC3A2. PMID 14770310. SAB  see PMID 14770310
- Sodium [extracellular space] + L-glutamate(1-) [extracellular space] → Sodium [cytosol] + L-glutamate(1-) [cytosol]. Major Facilitator(MFS) TCDB:2.A.18.6.3, encoded by SLC38A3. PMID 10823827.
- H2O [cytosol] + ATP [cytosol] + L-glutamate(1-) [cytosol] → ADP [cytosol] + H+ [cytosol] + phosphate [cytosol] + L-glutamate(1-) [extracellular space]. L-glutamate secretion via secretory vesicle (ATP driven) (EC 3.6.3.21), encoded by (SLC17A6) or (SLC17A8) or (SLC17A7). PMID 11432869, 12811560, 15383652. SAB This reaction represents the ATP driven secretion of glu from the cell.  It leaves out the vesicle because a compartment is not available for that. ATP demand is not known stoichiometrically.
- Sodium [extracellular space] + L-glutamate(1-) [extracellular space] + L-proline [cytosol] → Sodium [cytosol] + L-glutamate(1-) [cytosol] + L-proline [extracellular space]. glutamate intake by system ASCT-1 transporter, encoded by SLC1A4. PMID 14502423, 11824937. ASCT-1 transport system operates at the basolateral surface, acts as an amino acid exchanger. Preferred substrates are small neutral amino acids, however shown to have transport proline and hydroxy-proline. At acidic ph also transports aspartate and glutamate. the ASCT-1 operates in a similar mechanism as ASCT-2.
- L-glutamate(1-) [cytosol] + Orotate [extracellular space] ⇌ L-glutamate(1-) [extracellular space] + Orotate [cytosol]. Orotate-Glutamate Antiport, encoded by SLC22A7.
- Orotate [extracellular space] ⇌ Orotate [cytosol]. Postulated transport reaction, no gene assigned. PMID 7419607.
- 2 Sodium [extracellular space] + Chloride [extracellular space] + L-proline [extracellular space] → 2 Sodium [cytosol] + Chloride [cytosol] + L-proline [cytosol]. transport of L-Proline by the apical IMINO amino acid transporters in kidney and intestine, encoded by SLC6A20 and CLTRN. PMID 19657969, 15632147, 18195088, 18400692, 16052352. IMINO transporter is suggested to be a candidate for iminoglycinuria (PMID: 16052352). Associted with collectrin in kidney.
- NAD+ + L-proline → 2 H+ + NADH + 1-Pyrroline-5-carboxylate in the cytosol. L-ProlineNAD+ 5-oxidoreductase (EC 1.5.1.2), encoded by PRODH2. PMID 11458019.
- 4 Sodium [cytosol] + potassium [extracellular space] + calcium(2+) [extracellular space] ⇌ 4 Sodium [extracellular space] + potassium [cytosol] + calcium(2+) [cytosol]. Na+/Ca2+-K+ exchange, encoded by (SLC24A4) or (SLC24A3) or (SLC24A1) or (SLC24A4) or (SLC24A2) or (SLC24A4). PMID 10484410, 10662833, 11294880, 12379639, 14770312, 9478004.
- H2O [cytosol] + ATP [cytosol] + calcium(2+) [cytosol] → ADP [cytosol] + phosphate [cytosol] + H+ [extracellular space] + calcium(2+) [extracellular space]. Ca ATPase (EC 3.6.3.6), encoded by (ATP2B3) or (ATP2B2) or (ATP2B1) or (ATP2B4). PMID 7876199, 8396145. plasma membrane version (SR and ER versions also exist) stoichiometry actually varies (number of Ca/ATP transported). See PMID: 7876199 NJ
- 3 Sodium [extracellular space] + calcium(2+) [cytosol] ⇌ 3 Sodium [cytosol] + calcium(2+) [extracellular space]. calcium / sodium antiporter (1:3), reversible, encoded by (SLC8A3) or (SLC8A3) or (SLC8A3) or (SLC8A1) or (SLC8A3) or (SLC8A3) or (SLC8A2) or (SLC8A3). PMID 12406570, 2484986.
- 4 Sodium [cytosol] + Ammonium [extracellular space] + calcium(2+) [extracellular space] ⇌ Ammonium [cytosol] + 4 Sodium [extracellular space] + calcium(2+) [cytosol]. Na+/Ca2+-NH4+ exchange, encoded by (SLC24A1) or (SLC24A2). PMID 10484410, 10662833, 11294880, 12379639, 14770312, 9478004.
- 2 Sodium [extracellular space] + 2 potassium [cytosol] + serotonin(1+) [extracellular space] ⇌ 2 Sodium [cytosol] + serotonin(1+) [cytosol] + 2 potassium [extracellular space]. Seratonin reversible transport in via sodium symport/potassium antiport (1:2), encoded by SLC6A4. PMID 12719981.
- H+ [cytosol] + potassium [extracellular space] ⇌ H+ [extracellular space] + potassium [cytosol]. KHte, no gene assigned.
- potassium [cytosol] → potassium [extracellular space]. Utilized transport (EC 6.2.1.3), encoded by (KCNJ8 or KCNJ11) and (ABCC8 or ABCC9). PMID 8584017.
- serotonin(1+) [extracellular space] ⇌ serotonin(1+) [cytosol]. Serotonin uniport, encoded by (SLC22A1) or (SLC22A2) or (SLC22A2). PMID 12883891. SAB electrogenic, Na indepdendent & rev NJ
- Sodium [extracellular space] + L-aspartate(1-) [extracellular space] → Sodium [cytosol] + L-aspartate(1-) [cytosol]. Major Facilitator(MFS) TCDB:2.A.18.6.3, encoded by SLC38A3. PMID 10823827.
- L-threonine [cytosol] + L-tryptophan [extracellular space] ⇌ L-threonine [extracellular space] + L-tryptophan [cytosol]. Amino Acid-Polyamine-Organocation (APC) TCDB:2.A.3.8.1, encoded by SLC7A5. PMID 14770309, 14770310.
- Sodium [extracellular space] + L-threonine [extracellular space] → Sodium [cytosol] + L-threonine [cytosol]. L-threonine  via sodium symport, encoded by (SLC6A14) or (SLC38A1) or (SLC38A2) or ((SLC6A19) and (CLTRN or ACE2)). PMID 10747860, 10891391, 10930503, 11325958.
- L-threonine [cytosol] + L-tyrosine [extracellular space] ⇌ L-threonine [extracellular space] + L-tyrosine [cytosol]. Amino Acid-Polyamine-Organocation (APC) TCDB:2.A.3.8.1, encoded by SLC7A5. PMID 14770309, 14770310.
- L-threonine [cytosol] + L-valine [extracellular space] ⇌ L-threonine [extracellular space] + L-valine [cytosol]. Amino Acid-Polyamine-Organocation (APC) TCDB:2.A.3.8.1, encoded by SLC7A5. PMID 14770309, 14770310.
- Sodium [extracellular space] + L-threonine [extracellular space] + L-tryptophan [cytosol] → Sodium [cytosol] + L-threonine [cytosol] + L-tryptophan [extracellular space]. Y+LAT2 Utilized transport, encoded by SLC7A6. PMID 14770309, 14770310.
- Sodium [extracellular space] + L-threonine [cytosol] + L-tryptophan [extracellular space] → Sodium [cytosol] + L-threonine [extracellular space] + L-tryptophan [cytosol]. Y+LAT2 Utilized transport, encoded by SLC7A6. PMID 14770309, 14770310.
- Sodium [extracellular space] + L-threonine [extracellular space] + L-tyrosine [cytosol] → Sodium [cytosol] + L-threonine [cytosol] + L-tyrosine [extracellular space]. Y+LAT2 Utilized transport, encoded by SLC7A6. PMID 14770309, 14770310.
- Sodium [extracellular space] + L-threonine [cytosol] + L-tyrosine [extracellular space] → Sodium [cytosol] + L-threonine [extracellular space] + L-tyrosine [cytosol]. Y+LAT2 Utilized transport, encoded by SLC7A6. PMID 14770309, 14770310.
- Sodium [extracellular space] + L-threonine [extracellular space] + L-valine [cytosol] → Sodium [cytosol] + L-threonine [cytosol] + L-valine [extracellular space]. Y+LAT2 Utilized transport, encoded by SLC7A6. PMID 14770309, 14770310.
- Sodium [extracellular space] + L-threonine [cytosol] + L-valine [extracellular space] → Sodium [cytosol] + L-threonine [extracellular space] + L-valine [cytosol]. Y+LAT2 Utilized transport, encoded by SLC7A6. PMID 14770309, 14770310.
- L-threonine [extracellular space] ⇌ L-threonine [cytosol]. Major Facilitator(MFS) TCDB:2.A.1.44.1, encoded by SLC43A1. PMID 10049700, 10574970, 11389679, 11557028, 11564694, 12824232, 12930836, 14574404, 16288981, 911815.
- L-threonine [cytosol] + L-lysinium(1+) [extracellular space] → L-threonine [extracellular space] + L-lysinium(1+) [cytosol]. Amino Acid-Polyamine-Organocation (APC) TCDB:2.A.3.8.15, encoded by SLC7A9. PMID 14770309, 14770310.
- 2 Sodium [extracellular space] + L-threonine [extracellular space] + Chloride [extracellular space] → 2 Sodium [cytosol] + L-threonine [cytosol] + Chloride [cytosol]. Transport of L-Threonine into the intestinal cells by ATB0 transporter, encoded by SLC6A14. PMID 18195088. ATB0 is both sodium and chloride coupled, with reaction stoichiometry 2Na+:1cl:1amino acid. The transporter is localted in the intestine, has a broad substrate specificity (both neutral and cationic amino acids), but is not involved in the transport of aspartate, glutamate and proline (PMID:18195088).
- L-valine [extracellular space] ⇌ L-valine [cytosol]. L-valine transport via diffusion (extracellular to cytosol), encoded by (SLC43A1) or (SLC43A2). PMID 12930836, 14624363, 15659399.
- L-tryptophan [extracellular space] + L-valine [cytosol] ⇌ L-valine [extracellular space] + L-tryptophan [cytosol]. Amino Acid-Polyamine-Organocation (APC) TCDB:2.A.3.8.1, encoded by SLC7A5. PMID 14770309, 14770310.
- L-tryptophan [extracellular space] ⇌ L-tryptophan [cytosol]. L-tryptophan transport, encoded by SLC36A4 or SLC16A10. PMID 11827462.
- L-tryptophan [extracellular space] + L-tyrosine [cytosol] ⇌ L-tyrosine [extracellular space] + L-tryptophan [cytosol]. Amino Acid-Polyamine-Organocation (APC) TCDB:2.A.3.8.1, encoded by SLC7A5. PMID 14770309, 14770310.
- Sodium [extracellular space] + L-tyrosine [extracellular space] + L-tryptophan [cytosol] → Sodium [cytosol] + L-tryptophan [extracellular space] + L-tyrosine [cytosol]. Y+LAT2 Utilized transport, encoded by SLC7A6. PMID 14770309, 14770310.
- Sodium [extracellular space] + L-tryptophan [extracellular space] → Sodium [cytosol] + L-tryptophan [cytosol]. L-tryptophan transport in via sodium symport, encoded by (SLC6A14) or ((SLC6A19) and (CLTRN or ACE2)). PMID 11133652, 12719981.
- Sodium [extracellular space] + L-valine [extracellular space] + L-tryptophan [cytosol] → Sodium [cytosol] + L-tryptophan [extracellular space] + L-valine [cytosol]. Y+LAT2 Utilized transport, encoded by SLC7A6. PMID 14770309, 14770310.
- Sodium [extracellular space] + L-tryptophan [extracellular space] + L-tyrosine [cytosol] → Sodium [cytosol] + L-tyrosine [extracellular space] + L-tryptophan [cytosol]. Y+LAT2 Utilized transport, encoded by SLC7A6. PMID 14770309, 14770310.
- L-tyrosine [extracellular space] ⇌ L-tyrosine [cytosol]. L-tyrosine transport, encoded by SLC16A10. PMID 11827462.
- L-tyrosine [extracellular space] + L-valine [cytosol] ⇌ L-valine [extracellular space] + L-tyrosine [cytosol]. Amino Acid-Polyamine-Organocation (APC) TCDB:2.A.3.8.1, encoded by SLC7A5. PMID 14770309, 14770310.
- Sodium [extracellular space] + L-valine [extracellular space] + L-tyrosine [cytosol] → Sodium [cytosol] + L-tyrosine [extracellular space] + L-valine [cytosol]. Y+LAT2 Utilized transport, encoded by SLC7A6. PMID 14770309, 14770310.
- Sodium [extracellular space] + L-tyrosine [extracellular space] → Sodium [cytosol] + L-tyrosine [cytosol]. L-tyrosine transport in via sodium symport, encoded by (SLC6A14) or ((SLC6A19) and (CLTRN or ACE2)). PMID 11133652, 12719981.
- Sodium [extracellular space] + L-tyrosine [extracellular space] + L-valine [cytosol] → Sodium [cytosol] + L-valine [extracellular space] + L-tyrosine [cytosol]. Y+LAT2 Utilized transport, encoded by SLC7A6. PMID 14770309, 14770310.
- Sodium [extracellular space] + L-valine [extracellular space] → Sodium [cytosol] + L-valine [cytosol]. L-valine transport in via sodium symport, encoded by (SLC6A14) or ((SLC6A19) and (CLTRN or ACE2)). PMID 11133652, 12719981.
- Sodium [extracellular space] + L-serine [extracellular space] + L-valine [cytosol] → Sodium [cytosol] + L-serine [cytosol] + L-valine [extracellular space]. Y+LAT2 Utilized transport, encoded by SLC7A6. PMID 14770309, 14770310.
- Sodium [extracellular space] + L-serine [cytosol] + L-valine [extracellular space] → Sodium [cytosol] + L-serine [extracellular space] + L-valine [cytosol]. Y+LAT2 Utilized transport, encoded by SLC7A6. PMID 14770309, 14770310.
- H+ [extracellular space] + L-serine [extracellular space] → H+ [cytosol] + L-serine [cytosol]. Major Facilitator(MFS) TCDB:2.A.18.8.1, encoded by SLC36A1. PMID 12748860.
- L-serine [extracellular space] ⇌ L-serine [cytosol]. Major Facilitator(MFS) TCDB:2.A.1.44.1, encoded by SLC43A1. PMID 10049700, 10574970, 11389679, 11557028, 11564694, 12824232, 12930836, 14574404, 16288981, 911815.
- 2 Sodium [extracellular space] + L-serine [extracellular space] + Chloride [extracellular space] → 2 Sodium [cytosol] + L-serine [cytosol] + Chloride [cytosol]. transport of L-Serine into the intestinal cells by ATB0 transporter, encoded by SLC6A14. PMID 18195088. ATB0 is both sodium and chloride coupled, with reaction stoichiometry 2Na+:1cl:1amino acid. The transporter is localted in the intestine, has a broad substrate specificity (both neutral and cationic amino acids), but is not involved in the transport of aspartate, glutamate and proline (PMID:18195088).
- Sodium [extracellular space] + L-tryptophan [extracellular space] + L-valine [cytosol] → Sodium [cytosol] + L-valine [extracellular space] + L-tryptophan [cytosol]. Y+LAT2 Utilized transport, encoded by SLC7A6. PMID 14770309, 14770310.
- 2 Sodium [extracellular space] + Chloride [extracellular space] + L-valine [extracellular space] → 2 Sodium [cytosol] + Chloride [cytosol] + L-valine [cytosol]. transport of L-Valine into the intestinal cells by ATB0 transporter, encoded by SLC6A14. PMID 18195088. ATB0 is both sodium and chloride coupled, with reaction stoichiometry 2Na+:1cl:1amino acid. The transporter is localted in the intestine, has a broad substrate specificity (both neutral and cationic amino acids), but is not involved in the transport of aspartate, glutamate and proline (PMID:18195088).
- L-lysinium(1+) [extracellular space] + L-valine [cytosol] → L-lysinium(1+) [cytosol] + L-valine [extracellular space]. Amino Acid-Polyamine-Organocation (APC) TCDB:2.A.3.8.15, encoded by SLC7A9. PMID 14770309, 14770310.
- L-valine [extracellular space] + L-leucine [cytosol] → L-leucine [extracellular space] + L-valine [cytosol]. transport of L-Valine by LAT1 in association with 4F2hc, across the apical surface of the memebranes., encoded by SLC7A5 and SLC3A2. PMID 19035290, 12634921, 11901210, 10958334. leucine is the only amino acid tested for efflux. Expressed in ovary, placenta, brain, spleen, testis, activated lymphocytes and some tumor cells. Functions as a antiport transport system (DOI 10.1016/j.cell.2009.01.02), requires heterodimerization with glycoprotein CD98 (Pflugers Arch-Eur J Physiol (2000) 440:503-512, DOI 10.1007/s004240000274, PMID: 10958334).
- L-valine [extracellular space] + L-phenylalanine [cytosol] → L-phenylalanine [extracellular space] + L-valine [cytosol]. transport of L-Valine into the cell and efflux of L-Phenylalanine out of the cell by LAT2 on the basolateral surfaces of kidney and intestine., encoded by SLC7A8 and SLC3A2. PMID 10574970, 18195088. higer affinity for small neutral amino acids that LAT1, functions as exchanger (antiport system), at the basolateral surface of memebranes in transporting epithelia. Localized in the proximal tubule of kidney, small intestine. Lesser expression in ivary, placenta and brain. Heterodimerization with CD-98 for traficking of the complex to the mebrane. (Pflugers Arch-Eur J Physiol (2000) 440:503-512 DOI 10.1007/s00420000274).
- 2 Sodium [extracellular space] + Chloride [extracellular space] + L-tyrosine [extracellular space] → 2 Sodium [cytosol] + Chloride [cytosol] + L-tyrosine [cytosol]. transport of L-Tyrosine into the intestinal cells by ATB0 transporter, encoded by SLC6A14. PMID 18195088. ATB0 is both sodium and chloride coupled, with reaction stoichiometry 2Na+:1cl:1amino acid. The transporter is localted in the intestine, has a broad substrate specificity (both neutral and cationic amino acids), but is not involved in the transport of aspartate, glutamate and proline (PMID:18195088).
- L-tyrosine [extracellular space] + L-phenylalanine [cytosol] → L-phenylalanine [extracellular space] + L-tyrosine [cytosol]. transport of L-Tyrosine into the cell and efflux of L-Phenylalanine out of the cell by LAT2 on the basolateral surfaces of kidney and intestine., encoded by SLC7A8 and SLC3A2. PMID 10574970, 18195088. higer affinity for small neutral amino acids that LAT1, functions as exchanger (antiport system), at the basolateral surface of memebranes in transporting epithelia. Localized in the proximal tubule of kidney, small intestine. Lesser expression in ivary, placenta and brain. Heterodimerization with CD-98 for traficking of the complex to the mebrane. (Pflugers Arch-Eur J Physiol (2000) 440:503-512 DOI 10.1007/s00420000274).
- 2 Sodium [extracellular space] + Chloride [extracellular space] + L-tryptophan [extracellular space] → 2 Sodium [cytosol] + Chloride [cytosol] + L-tryptophan [cytosol]. transport of L-Tryptophan into the intestinal cells by ATB0 transporter, encoded by SLC6A14. PMID 18195088. ATB0 is both sodium and chloride coupled, with reaction stoichiometry 2Na+:1cl:1amino acid. The transporter is localted in the intestine, has a broad substrate specificity (both neutral and cationic amino acids), but is not involved in the transport of aspartate, glutamate and proline (PMID:18195088).
- 2 Sodium [extracellular space] + Chloride [extracellular space] + L-methionine [extracellular space] → 2 Sodium [cytosol] + L-methionine [cytosol] + Chloride [cytosol]. transport of L-Methionine into the intestinal cells by ATB0 transporter, encoded by SLC6A14. PMID 18195088. ATB0 is both sodium and chloride coupled, with reaction stoichiometry 2Na+:1cl:1amino acid. The transporter is localted in the intestine, has a broad substrate specificity (both neutral and cationic amino acids), but is not involved in the transport of aspartate, glutamate and proline (PMID:18195088).
- H+ [extracellular space] + L-argininium(1+) [cytosol] + L-methionine [extracellular space] → H+ [cytosol] + L-argininium(1+) [extracellular space] + L-methionine [cytosol]. transport of Methionine by y+LAT1 or y+LAT2 with co-transporter of h in small intestine and kidney, encoded by (SLC7A7 or SLC7A6) and (SLC3A2). PMID 11546643, 18195088. y+LAT1 and y+LAT2 transporters requires CD98 for sequesterization to the plasma membrane. Acts as an amino acid exchanger, with influx of neutral aminoa acids and efflux of cationic amino acid, requires Na+ for optimal activity. Can also operate with H+ in absence of Na+ (PMID: 11546643).
- 2 Sodium [extracellular space] + L-lysinium(1+) [extracellular space] + Chloride [extracellular space] → 2 Sodium [cytosol] + L-lysinium(1+) [cytosol] + Chloride [cytosol]. transport of L-Lysine into the intestinal cells by ATB0 transporter, encoded by SLC6A14. PMID 18195088. ATB0 is both sodium and chloride coupled, with reaction stoichiometry 2Na+:1cl:1amino acid. The transporter is localted in the intestine, has a broad substrate specificity (both neutral and cationic amino acids), but is not involved in the transport of aspartate, glutamate and proline (PMID:18195088).
- L-homoserine [extracellular space] ⇌ L-homoserine [cytosol]. Major Facilitator(MFS) TCDB:2.A.1.44.1, encoded by SLC43A1. PMID 10049700, 10574970, 11389679, 11557028, 11564694, 12824232, 12930836, 14574404, 16288981, 911815.
- 2 Sodium [extracellular space] + L-cysteine [extracellular space] + Chloride [extracellular space] → 2 Sodium [cytosol] + L-cysteine [cytosol] + Chloride [cytosol]. transport of L-Cysteine into the intestinal cells by ATB0 transporter, encoded by SLC6A14. PMID 18195088. ATB0 is both sodium and chloride coupled, with reaction stoichiometry 2Na+:1cl:1amino acid. The transporter is localted in the intestine, has a broad substrate specificity (both neutral and cationic amino acids), but is not involved in the transport of aspartate, glutamate and proline (PMID:18195088).
- 2 Sodium [extracellular space] + L-asparagine [extracellular space] + Chloride [extracellular space] → 2 Sodium [cytosol] + L-asparagine [cytosol] + Chloride [cytosol]. transport of L-Asparagine into the intestinal cells by ATB0 transporter, encoded by SLC6A14. PMID 18195088. ATB0 is both sodium and chloride coupled, with reaction stoichiometry 2Na+:1cl:1amino acid. The transporter is localted in the intestine, has a broad substrate specificity (both neutral and cationic amino acids), but is not involved in the transport of aspartate, glutamate and proline (PMID:18195088).
- 2 Sodium [extracellular space] + L-alanine [extracellular space] + Chloride [extracellular space] → 2 Sodium [cytosol] + L-alanine [cytosol] + Chloride [cytosol]. transport of L-Alanine into the intestinal cells by ATB0 transporter, encoded by SLC6A14. PMID 18195088. ATB0 is both sodium and chloride coupled, with reaction stoichiometry 2Na+:1cl:1amino acid. The transporter is localted in the intestine, has a broad substrate specificity (both neutral and cationic amino acids), but is not involved in the transport of aspartate, glutamate and proline (PMID:18195088).
- Sodium [extracellular space] + L-alanine [extracellular space] + trans-4-hydroxy-L-proline [cytosol] → Sodium [cytosol] + L-alanine [cytosol] + trans-4-hydroxy-L-proline [extracellular space]. exit of hydroxy-prloine across the basolateral surface of enterocytes, encoded by SLC1A4. PMID 14502423, 17475673. ASCT1 helps in absorption of hydroxy-proline by aiding in its exit from the enterocytes into the blood stream. The ASCT1 transport system operates as an obligatory amino acid exchanger, Na+ depedant manner. Alaine is the preeferred susbstrate.